Organism: Homo sapiens

Regulation collected from pathway and interaction resources:
1. Binding partners, no direction known: EGFR [HINT, IntAct; PMID 34591642, 35384245]; EIF6 [HPRD, SPIKE; PMID 16169070]; GRB2 [DOMINO, SPIKE; PMID 17474147]; HSP90B1 [HINT, Lit-BM-17; PMID 21559462, 22119785, 24899641, 26496610, 33961781, 18264092, 23097496]; SEL1L [HINT, IntAct; PMID 18711132, 22119785, 26551274, 28827405, 29496332, 33961781]; SMAD2 [HPRD, SPIKE; PMID 15231748]; SREBF2 [SPIKE; PMID 20936779]

Intercellular roles and location: intracellular

Target: OS9
Identifier: Q13438
Protein name: Protein OS-9